Methanol in an organism that the file does not name
Subsystem of OptFlux repository model iMA871, a genome-scale metabolic model of an organism that the file does not name. It holds 1 reaction and 19 genes.

reaction | equation | compartment | EC | gene rule | PMID
59: Alcohol dehydrogenase (adhA) | NAD(+)_C21H27N7O14P2 + Methanol_CH4O <-> Formaldehyde_CH2O + NADH_C21H29N7O14P2 | cytoplasm | 1.1.1.1 | (((((((((((((((((g46038 or g204476) or g205557) or g170152) or g206534) or g174157) or g194416) or g190222) or g177276) or g43351) or g179042) or g39027) or g195091) or g44729) or g134944) or g42017) or g41439) or g41421) or g40925 | -

Genes: g46038, g204476, g205557, g170152, g206534, g174157, g194416, g190222, g177276, g43351, g179042, g39027, g195091, g44729, g134944, g42017, g41439, g41421, g40925